EryK, Cytochrome P450 (MITE MITE0000501; uniprot Q5Y9H6, genpept AAU93795.1)

Organism: Aeromicrobium erythreum
Cluster: erythromycin (MIBiG BGC0000054)
Cofactors: Heme, Fe
C-12 hydroxylation of the macrolactone ring; acts at the late stage of erythromycin biosynthesis

Reaction 1: hydroxylation, monooxygenation. EryK is responsible for the C-12 hydroxylation of the macrolactone ring, one of the last steps in erythromycin biosynthesis
  CC[C@H]1OC(=O)[C@H](C)[C@@H](OC2CC(C)(O)C(O)C(C)O2)[C@H](C)[C@@H](OC2OC(C)CC(N(C)C)C2O)[C@](C)(O)C[C@@H](C)C(=O)[C@H](C)[C@@H](O)[C@H]1C => CC[C@H]1OC(=O)[C@H](C)[C@@H](OC2CC(C)(O)C(O)C(C)O2)[C@H](C)[C@@H](OC2OC(C)CC(N(C)C)C2O)[C@](C)(O)C[C@@H](C)C(=O)[C@H](C)[C@@H](O)[C@]1(C)O
  reaction SMARTS: [#6@:1]1(/[#8:24])-[#6@@:14](\[#6:17])-[#6@@:13](\[#6:18]-[#6:48])-[#8:12]-[#6:11](=[#8:26])-[#6@:10](/[#6:22])-[#6@@:9](\[#8:21]-[#6:27]2-[#8:34]-[#6:33](-[#6:36])-[#6:32](-[#8:35])-[#6:29](-[#6:31])(-[#8:30])-[#6:28]-2)-[#6@:8](\[#6:20])-[#6@@:7](\[#8:19]-[#6:37]2-[#8:43]-[#6:41](-[#6:42])-[#6:40]-[#6:39](-[#7:44](-[#6:46])-[#6:45])-[#6:38]-2-[#8:47])-[#6@@:6](/[#8:49])(\[#6:16])-[#6:5]-[#6@@:4](\[#6:15])-[#6:3](=[#8:25])-[#6@@:2]-1/[#6:23]>>[#6@:1]1(/[#8:24])-[#6@@:14](/[#8])(\[#6:17])-[#6@@:13](\[#6:18]-[#6:48])-[#8:12]-[#6:11](=[#8:26])-[#6@:10](/[#6:22])-[#6@@:9](\[#8:21]-[#6:27]2-[#8:34]-[#6:33](-[#6:36])-[#6:32](-[#8:35])-[#6:29](-[#6:31])(-[#8:30])-[#6:28]-2)-[#6@:8](\[#6:20])-[#6@@:7](\[#8:19]-[#6:37]2-[#8:43]-[#6:41](-[#6:42])-[#6:40]-[#6:39](-[#7:44](-[#6:46])-[#6:45])-[#6:38]-2-[#8:47])-[#6@@:6](/[#8:49])(\[#6:16])-[#6:5]-[#6@@:4](\[#6:15])-[#6:3](=[#8:25])-[#6@@:2]-1/[#6:23]
  evidence: Knock-out studies; doi:10.1128/jb.175.1.182-189.1993

References: doi:10.1128/jb.175.1.182-189.1993